# Module M25.20: lactate metabolic process

Organism: Bacillus subtilis subsp. subtilis str. 168
Source: Abasy Atlas
Method: natural decomposition of the regulatory network into locally independent modules

Genes:
- lutA
- lutB
- lutC
- lutR
- yuaB: hypothetical protein

Enriched processes: lactate metabolic process (GO:0006089, q = 6.0e-05)
